Metabolic pathway of the amino acids methionine, serine, cysteine and glycine and the uptake of extracellular methionine and sulfate
Proteome analysis of the Escherichia coli heat shock response under steady-state conditions. Svenja Lüders, et al. Proteome Sci. 2009;7:36-36. PMC2758844, F3
